Caption: Figure 1. The immunomodulating effects of a multifunctional chimeric chaperone in the tumor microenvironment. Flagrp170 produced by tumor cells delivers tumor-associated antigens to antigen-presenting cells (e.g., DCs) for efficient cross-presentation and T-cell priming. The NFκB signaling pathway is triggered in DCs upon infection with Flagrp170-encoding adenoviruses as well as by extracellular Flagrp170, resulting in their functional activation. The upregulation of co-stimulatory molecules and the production of inflammatory cytokines (e.g., interleukin-12, IL-12) promote the effector functions of natural killer (NK) cells and cytotoxic T lymphocytes (CTLs). These cells, possibly via interferon γ (IFNγ) and granzyme B, kill malignant cells, hence causing the release of Flagrp170-tumor antigen complexes that may further amplify T-cell antitumor responses.
Paper: Engineering Grp170-based immune modulators for cancer immunotherapy. Xiaofei Yu, et al. Oncoimmunology. 2013 Jun 1;2(6):e24385. PMC3716734, F1
Pathway figure: Engineering Grp170-based immune modulators for cancer immunotherapy
